A proposed model in which ABA and other endogenous hormones modulate starch accumulation
Using proteomic analysis to investigate uniconazole-induced phytohormone variation and starch accumulation in duckweed (Landoltia punctata). Mengjun Huang, et al. BMC Biotechnol. 2015;15:81. PMC4570701, F6

A proposed model in which ABA and other endogenous hormones modulate starch accumulation. Red upward arrow indicates up-regulated protein in response to uniconazole, green downward arrow for down-regulated, gray arrow means no significant difference was observed in this research. The model was constructed to help understanding uniconazole-induced hormone variation and starch accumulation in L. punctata. Uniconazole induces in expression of hormone-associated enzymes that result in changes in endogenous hormone contents. ABA is bound by PYRs and then initiates ABA signaling pathway [, ]. The significantly increased ABA and decreased GA modulate the expression of some enzymes involved in starch metabolism, and these enzymes finally result in starch accumulation. There may be an unknown regulation mechanism of starch accumulation, which is indicated by a question mark. See text for detailed description of the model. PYR: pyrabactin resistance; AGP: ADP-glucose pyrophosphorylase; α-AMY: alpha-amylase
